# Glycogen storage disease type I
KEGG disease H01939
Also called: Von Gierke disease
Category: Inherited metabolic disorder

Glycogen storage disease type I (GSD-I), also known as von Gierke disease, is an autosomal recessive disorder caused by a deficiency in microsomal glucose-6-phosphatase (G6Pase) activity. There are four distinct subgroups of this disorder, Ia, Ib, Ic, and Id. GSD-Ia is caused by mutations in the G6Pase gene. Clinical manifestations include short stature, hepatomegaly, hypoglycemia, hyperuricemia, and lactic acidemia. GSD-Ib, Ic, and Id result from deficient activity of the phosphate/ pyrophosphate transporter of G6Pase complex and is associated with neutropenia as well as hepatomegaly and hypoglycaemia.

[Genes]
(GSD Ia) G6PC (glucose-6-phosphatase catalytic subunit 1)
(GSD Ib/Ic/Id) SLC37A4 (solute carrier family 37 member 4)

[Pathways]
Starch and sucrose metabolism (hsa00500)
Carbohydrate digestion and absorption (hsa04973)

[Networks]
Glycogen metabolism (nt06017)

[Parent group]
Glycogen storage disease
Hepatic glycogen storage disease

[Classification]
Human diseases in ICD-11 classification > 05 Endocrine, nutritional or metabolic diseases > Metabolic disorders > Inborn errors of metabolism > 5C51  Inborn errors of carbohydrate metabolism
Pathway-based classification of diseases > Carbohydrate metabolism > nt06017  Glycogen metabolism

[Cross-references]
ICD-11: 5C51.3
MeSH: D005953
OMIM: 232200 232220 232240

[References]
Akanuma J et al. Glycogen storage disease type Ia: molecular diagnosis of 51 Japanese patients and characterization of splicing mutations by analysis of ectopically transcribed mRNA from lymphoblastoid cells.
Annabi B et al. The gene for glycogen-storage disease type 1b maps to chromosome 11q23. Am J Hum Genet 62:400-5 (1998) PMID:9463334
Gerin I et al. Sequence of a putative glucose 6-phosphate translocase, mutated in glycogen storage disease type Ib. FEBS Lett 419:235-8 (1997) PMID:9428641
Fenske CD et al. Localisation of the gene for glycogen storage disease type 1c by homozygosity mapping to 11q. J Med Genet 35:269-72 (1998) PMID:9598717
